TNF receptor signaling pathway
Source: NCI Pathway Interaction Database, through Pathway Commons. Organism: Homo sapiens.
These relations were computed from reaction records, so a cited paper may support only one of the underlying steps.

Relations between its molecules:
- Ceramide affects MAP3K1 [PMID 7600581, 7600582, 7992057, 8910292, 9305638, 9487126 and 9 more].
- Ca ++ affects MAP2K3 [PMID 8663074, 8974401, 9639556, 9712898, 9786855, 11704645 and 3 more].
- GTP affects CASP8 [PMID 8681376, 9311998, 10783243, 10894160, 10894161, 11278665 and 5 more]; MAP2K3 [PMID 8663074, 8974401, 9639556, 9712898, 9786855, 11704645 and 3 more]; MAP3K1 [PMID 7600581, 7600582, 7992057, 8910292, 9305638, 9487126 and 9 more].
- ADAM17 changes the state of TNFRSF1B [PMID 10510344]; TNF [PMID 8521496, 8679576, 9034190, 9435233, 15556967, 22479555 and 1 more].
- BIRC2 changes the state of CASP8 [PMID 8681376, 8681377, 9184224, 9311998, 10783243, 10894160 and 12 more].
- BIRC3 changes the state of CASP8 [PMID 8681376, 8681377, 9184224, 9311998, 10783243, 10894160 and 12 more]; MAP2K7 [PMID 8974401, 9215629, 9384583, 9564042, 9743501, 12887920].
- CASP8 changes the state of CHUK, IKBKB [PMID 9430227, 10795740, 10958661, 11429546, 11461927, 15218148 and 2 more]; IKBKG [PMID 9430227, 10795740, 10958661, 11429546, 11461927, 15218148 and 4 more]; MAP2K7 [PMID 8974401, 9215629, 9384583, 9564042, 9743501, 12887920].
- CAV1 changes the state of RIPK1, TNFRSF1A, TRADD, TRAF2 [PMID 10187805, 15793306]; TNF [PMID 10187805, 13678430, 15793306, 18296501].
- CYLD changes the state of RIPK1 [PMID 8565075, 8612133, 9915703, 10421793, 10848577, 11839743 and 58 more]; TNF, TNFRSF1A, TRADD, TRAF2 [PMID 8565075, 8612133, 9915703, 10848577, 12721308, 12887920 and 21 more].
- EGF changes the state of BAD, RB1 [PMID 1313189, 7523573, 10200443, 10395296, 11031259, 11777929 and 5 more]; BAX [PMID 1313189, 7523573, 10200443, 10395296, 10438487, 11031259 and 8 more]; CTSD [PMID 1313189, 7523573, 10200443, 10395296, 10508159, 11031259 and 6 more]; KSR1 [PMID 1313189, 7523573, 9094715, 10200443, 10395296, 11031259 and 6 more]; MAP3K1 [PMID 1313189, 7523573, 7600581, 7600582, 7992057, 8910292 and 20 more]; MAPK10, MAPK8, MAPK9 [PMID 1313189, 7523573, 8878481, 9362518, 10200443, 10318845 and 29 more]; MAPK3 [PMID 1313189, 7523573, 10200443, 10395296, 11031259, 11350735 and 11 more]; PRKCD [PMID 1313189, 7523573, 10200443, 10395296, 11031259, 11350735 and 6 more]; PRKCZ [PMID 1313189, 7523573, 10200443, 10395296, 11031259, 11777929 and 6 more]; PRKRA [PMID 1313189, 7523573, 10200443, 10395296, 11031259, 11148216 and 6 more].
- FADD changes the state of CASP8 [PMID 8681376, 9184224, 9311998, 9501089, 10783243, 10894160 and 24 more]; CHUK, IKBKB, IKBKG [PMID 9430227, 10795740, 10958661, 11429546, 11461927, 15218148 and 2 more]; MAP2K7 [PMID 8974401, 9215629, 9384583, 9564042, 9743501, 12887920]; SMPD1 [PMID 7523573, 7923351, 9321399, 10026132, 10187805, 10200443 and 1 more].
- MAP3K1 changes the state of MAP2K7 [PMID 8974401, 9215629, 9312068, 9362518, 9384583, 9564042 and 10 more].
- MAP3K3 changes the state of CHUK, IKBKG [PMID 9346241, 9430227, 9819420, 10747026, 10795740, 10958661 and 8 more]; IKBKB [PMID 9346241, 9430227, 9819420, 10747026, 10795740, 10958661 and 9 more].
- MAP3K5 changes the state of MAP2K7 [PMID 8974401, 9215629, 9384583, 9564042, 9743501, 12887920 and 3 more].
- MAP3K7 changes the state of CHUK [PMID 8638164, 9430227, 9744859, 10094049, 10606001, 10747026 and 32 more]; IKBKB [PMID 8638164, 9346484, 9430227, 9744859, 10022904, 10094049 and 86 more]; IKBKG [PMID 8638164, 9430227, 9744859, 10094049, 10606001, 10747026 and 29 more].
- MAPK3 changes the state of CASP8 [PMID 8681376, 9311998, 10783243, 10894160, 10894161, 11278665 and 11 more].
- PRKCI changes the state of NFKB1 [PMID 10356400, 11684013].
- PRKCZ changes the state of NFKB1 [PMID 10356400, 11684013]; RELA [PMID 10356400, 11684013, 12881425, 15210811, 18025230, 19751727 and 11 more].
- RFFL changes the state of RIPK1, TNF, TNFRSF1A, TRADD, TRAF2 [PMID 18450452].
- RIPK1 changes the state of CASP8 [PMID 8681376, 8681377, 9311998, 10783243, 10894160, 10894161 and 18 more]; CHUK, IKBKB [PMID 8638164, 9008162, 9430227, 9689078, 10094049, 10606001 and 31 more]; IKBKG [PMID 8638164, 9008162, 9430227, 9689078, 10094049, 10606001 and 29 more]; MAP2K7 [PMID 8974401, 9215629, 9384583, 9564042, 9743501, 12887920]; NFKB1 [PMID 10356400, 11684013].
- SMPD1 changes the state of BAD, RB1 [PMID 1313189, 7523573, 10200443, 11031259, 11777929, 16636669]; BAX [PMID 1313189, 7523573, 10200443, 10438487, 11031259, 11777929 and 2 more]; CTSD [PMID 1313189, 7523573, 10200443, 10508159, 11031259, 11777929 and 1 more]; KSR1 [PMID 1313189, 7523573, 9094715, 10200443, 11031259, 11777929 and 1 more]; MAP3K1 [PMID 1313189, 7523573, 7600581, 7600582, 7992057, 8910292 and 15 more]; MAPK10, MAPK8, MAPK9 [PMID 1313189, 7523573, 8878481, 9362518, 10200443, 10318845 and 24 more]; MAPK3 [PMID 1313189, 7523573, 10200443, 11031259, 11350735, 11777929 and 1 more]; PRKCD [PMID 1313189, 7523573, 7935392, 8319594, 10200443, 10330161 and 9 more]; PRKCZ [PMID 1313189, 7523573, 10200443, 11031259, 11777929, 15901738 and 1 more]; PRKRA [PMID 1313189, 7523573, 10200443, 11031259, 11148216, 11777929 and 1 more].
- SMPD2 changes the state of BAD, RB1 [PMID 1313189, 7523573, 10200443, 11031259, 11777929, 16636669]; BAX [PMID 1313189, 7523573, 10200443, 10438487, 11031259, 11777929 and 2 more]; CTSD [PMID 1313189, 7523573, 10200443, 10508159, 11031259, 11777929 and 1 more]; KSR1 [PMID 1313189, 7523573, 9094715, 10200443, 11031259, 11777929 and 1 more]; MAP3K1 [PMID 1313189, 7523573, 7600581, 7600582, 7992057, 8910292 and 15 more]; MAPK10, MAPK8, MAPK9 [PMID 1313189, 7523573, 8878481, 9362518, 10200443, 10318845 and 24 more]; MAPK3, PRKCD [PMID 1313189, 7523573, 10200443, 11031259, 11350735, 11777929 and 1 more]; PRKCZ [PMID 1313189, 7523573, 10200443, 11031259, 11777929, 15901738 and 1 more]; PRKRA [PMID 1313189, 7523573, 10200443, 11031259, 11148216, 11777929 and 1 more].
- SQSTM1 changes the state of NFKB1, RELA [PMID 9252186, 10356400, 11684013].
- STAT1 changes the state of FADD, TNF, TNFRSF1A, TRADD, TRAF2 [PMID 8565075, 15357952, 17024246].
- Each of TAB1, TAB2 changes the state of CHUK, IKBKB, IKBKG [PMID 8638164, 9430227, 9744859, 10094049, 10606001, 10747026 and 29 more].
- TNF changes the state of CASP8 [PMID 8681376, 8681377, 9311998, 9501089, 9535218, 10783243 and 16 more]; CHUK [PMID 9430227, 10795740, 10958661, 11429546, 11461927, 15218148 and 2 more]; IKBKB [PMID 7532385, 9430227, 10795740, 10958661, 11429546, 11461927 and 6 more]; IKBKG [PMID 7534305, 9374527, 9430227, 10795740, 10802230, 10958661 and 9 more]; MAP2K7 [PMID 7534305, 8974401, 9215629, 9374527, 9384583, 9564042 and 7 more]; MAP3K5 [PMID 7534305, 7956951, 8974401, 9374527, 9564042, 9774977 and 7 more]; MAP4K2, MAP4K4, MAP4K5, NRK, TNIK [PMID 9405407, 9712898]; MAP4K3 [PMID 9405407, 9712898, 16030167, 23019147]; NFKB1 [PMID 7534305, 9374527, 9378980, 9535218, 9973483, 10022265 and 15 more]; RELA [PMID 7534305, 7956951, 9374527, 9378980, 9535218, 9973483 and 23 more]; SMPD1 [PMID 7523573, 7923351, 9321399, 10026132, 10187805, 10200443 and 3 more]; TXN [PMID 7956951, 8974401, 9564042, 9774977, 20943792, 24802182].
- TNFAIP3 changes the state of RIPK1, TRADD, TRAF2 [PMID 8692885, 12167698, 12887920, 15258597, 16260783, 16543241 and 23 more]; TNFRSF1A [PMID 8692885, 12167698, 15258597, 16260783, 16543241, 16603398 and 22 more]; TNF [PMID 8692885, 12167698, 15258597, 16260783, 16543241, 16603398 and 23 more].
- TNFRSF1A changes the state of CASP8 [PMID 8681376, 8681377, 9311998, 9501089, 10783243, 10894160 and 8 more]; CHUK, IKBKB, IKBKG [PMID 9430227, 10795740, 10958661, 11429546, 11461927, 15218148 and 2 more]; MAP2K7 [PMID 8974401, 9215629, 9384583, 9564042, 9743501, 12887920]; MAP3K5, TXN [PMID 8974401, 9564042, 9774977]; MAP4K2, MAP4K3, MAP4K4, MAP4K5, NRK, TNIK [PMID 9405407, 9712898]; NFKB1 [PMID 10356400, 11684013]; RELA [PMID 10356400, 11533489, 11684013, 28864214]; SMPD1 [PMID 7523573, 7923351, 9321399, 10026132, 10187805, 10200443 and 3 more].
- TRADD changes the state of CASP8 [PMID 8681376, 8681377, 9311998, 9501089, 10783243, 10894160 and 8 more]; CHUK, IKBKB, IKBKG [PMID 9430227, 10795740, 10958661, 11429546, 11461927, 15218148 and 2 more]; MAP2K7 [PMID 8974401, 9215629, 9384583, 9564042, 9743501, 12887920]; MAP3K5, TXN [PMID 8974401, 9564042, 9774977]; MAP4K2, MAP4K3, MAP4K4, MAP4K5, NRK, TNIK [PMID 9405407, 9712898]; NFKB1, RELA [PMID 10356400, 11684013]; SMPD1 [PMID 7523573, 7923351, 9321399, 10026132, 10187805, 10200443 and 3 more].
- TRAF1 changes the state of MAP2K7 [PMID 8974401, 9215629, 9384583, 9564042, 9743501, 12887920].
- TRAF2 changes the state of CASP8 [PMID 8681376, 8681377, 9311998, 9501089, 10783243, 10894160 and 8 more]; CHUK, IKBKB [PMID 8638164, 9008162, 9430227, 9689078, 10094049, 10606001 and 31 more]; IKBKG [PMID 8638164, 9008162, 9430227, 9689078, 10094049, 10606001 and 29 more]; MAP2K7 [PMID 8974401, 9215629, 9384583, 9564042, 9743501, 12887920]; MAP3K5, TXN [PMID 8974401, 9564042, 9774977]; MAP4K2, MAP4K3, MAP4K4, MAP4K5, NRK, TNIK [PMID 9405407, 9712898]; NFKB1, RELA [PMID 10318845, 10356400, 10764746, 11684013, 12818164, 12958312 and 2 more]; SMPD1 [PMID 7523573, 7923351, 9321399, 10026132, 10187805, 10200443 and 3 more].
- CYLD controls phosphorylation of STAT1 [PMID 8565075, 8612133, 9915703, 10848577, 12917689, 12917690 and 3 more].
- Each of FADD, MAP4K2, MAP4K3, MAP4K4, MAP4K5, NRK, TNIK controls phosphorylation of MAP3K1 [PMID 7600581, 7600582, 7992057, 8910292, 9305638, 9487126 and 9 more].
- MAP3K1 controls phosphorylation of MAP2K3 [PMID 8663074, 8974401, 9639556, 9712898, 9786855, 11704645 and 4 more].
- MAP3K5 controls phosphorylation of MAP2K3 [PMID 8533096, 8622669, 8663074, 8974401, 9003778, 9162092 and 38 more].
- MAP3K7 controls phosphorylation of MAP2K3 [PMID 8533096, 8622669, 8663074, 8974401, 9639556, 9712898 and 14 more].
- Each of PRKCI, SQSTM1 controls phosphorylation of RELA [PMID 10356400, 11684013].
- PRKCZ controls phosphorylation of RELA [PMID 10356400, 11684013, 12881425, 15210811, 18025230, 19751727 and 11 more].
- RIPK1 controls phosphorylation of MAP2K3 [PMID 8663074, 8974401, 9639556, 9712898, 9786855, 11704645 and 3 more]; MAP3K1 [PMID 7600581, 7600582, 7992057, 8910292, 9305638, 9487126 and 10 more]; RELA [PMID 10356400, 11684013].
- Each of TAB1, TAB2 controls phosphorylation of MAP2K3 [PMID 8533096, 8622669, 8663074, 8974401, 9639556, 9712898 and 8 more].
- Each of TNF, TNFRSF1A controls phosphorylation of MAP2K3 [PMID 8663074, 8974401, 9639556, 9712898, 9786855, 11704645 and 3 more]; RELA [PMID 10356400, 11684013].
- Each of TRADD, TRAF2 controls phosphorylation of MAP2K3 [PMID 8663074, 8974401, 9639556, 9712898, 9786855, 11704645 and 3 more]; MAP3K1 [PMID 7600581, 7600582, 7992057, 8910292, 9305638, 9487126 and 9 more]; RELA [PMID 10356400, 11684013].
- ADAM17 controls transport of TNF [PMID 8521496, 8679576, 9034190, 9435233, 15556967, 22479555].
- CAV1 controls transport of RIPK1, TNF, TNFRSF1A, TRADD, TRAF2 [PMID 10187805, 15793306].
- EGF catalyses a step that precedes the step catalysed by SMPD1 [PMID 1313189, 7523573, 10200443, 10395296, 11031259, 11777929 and 6 more].
- SMPD1 catalyses a step that precedes the step catalysed by EGF [PMID 1313189, 7523573, 10200443, 10395296, 11031259, 11777929 and 6 more]; SMPD2 [PMID 1313189, 7523573, 10200443, 11031259, 11777929, 15271800 and 1 more].
- SMPD2 catalyses a step that precedes the step catalysed by SMPD1 [PMID 1313189, 7523573, 10200443, 11031259, 11777929, 15271800 and 1 more].
- EGF controls production of Ceramide [PMID 1313189, 7523573, 10200443, 10395296, 11031259, 11777929 and 5 more].
- Each of SMPD1, SMPD2 controls production of Ceramide [PMID 1313189, 7523573, 10200443, 11031259, 11777929, 16636669].
- Found in complexes with one another: MAP3K3, MAP3K7, RIPK1, TAB1, TNF, TNFRSF1A, TRADD, TRAF2 [PMID 8612133, 8943045, 11460167, 12242293, 12620219, 12796506 and 6 more].
- Found in complexes with one another: BIRC2, BIRC3, TNF, TNFRSF1B, TRAF1, TRAF2 [PMID 8943045, 15861135, 20005846, 25609706].
- Found in complexes with one another: PRKCI, RIPK1, SQSTM1, TNF, TNFRSF1A, TRADD, TRAF2 [PMID 12813044].
- Found in complexes with one another: MAP3K3, MAP3K7, RIPK1, TAB2, TNF, TNFRSF1A, TRADD, TRAF2 [PMID 11460167, 12242293, 12620219, 14743216, 17098202, 20005846].
- Found in complexes with one another: PRKCZ, RIPK1, SQSTM1, TNF, TNFRSF1A, TRADD, TRAF2 [PMID 15870274].
- Found in complexes with one another: FADD, TNF, TNFRSF1A, TRADD, TRAF2 [PMID 12796506, 16537970].
- Found in complexes with one another: NSMAF, RACK1, SMPD2, TNF, TNFRSF1A.
- Found in complexes with one another: STAT1, TNF, TNFRSF1A, TRADD.
- Found in complexes with one another: MADD, TNF, TNFRSF1A.
- Found in complexes with one another: BIRC2, BIRC3, RIPK1, TNFRSF1A, TRADD [PMID 8943045, 20005846].
- Found in complexes with one another: BAG4, TNFRSF1A.
- Found in complexes with one another: CHUK, IKBKB, IKBKG [PMID 9346485, 9751059, 9751060, 10893415, 11057907, 11971985 and 10 more].
- Found in complexes with one another: MAP3K5, TXN.
- Found in complexes with one another: NFKB1, RELA [PMID 9556555, 9738011, 11973130, 12620219, 12972430, 14707079 and 3 more].

Genes (58): ADAM17, BAD, BAG4, BAX, BIRC2, BIRC3, CASP8, CAV1, CHUK, CTSD, CYLD, EGF, FADD, IKBKB, IKBKG, KSR1, MADD, MAP2K3, MAP2K7, MAP3K1, MAP3K3, MAP3K5, MAP3K7, MAP4K2, MAP4K3, MAP4K4, MAP4K5, MAPK10, MAPK3, MAPK8, MAPK9, NFKB1, NRK, NSMAF, PRKCD, PRKCI, PRKCZ, PRKRA, RACK1, RB1, RELA, RFFL, RIPK1, SMPD1, SMPD2, SQSTM1, STAT1, TAB1, TAB2, TNF, TNFAIP3, TNFRSF1A, TNFRSF1B, TNIK, TRADD, TRAF1, TRAF2, TXN
Small molecules (3): Ca ++; Ceramide; GTP